# ATXN3
Type: protein
Organism: Homo sapiens
Identifier: P54252
Protein name: Ataxin-3

Curated causal relations that act on it:
- CSNK2A1 (Casein kinase II subunit alpha) up-regulates the activity of ATXN3 by phosphorylation at Ser347 (LQAAVTMsLETVRND), Ser236 (LQRALALsRQEIDME), Ser335 (SDLGDAMsEEDMLQA).
  Evidence (PMID 19542537; Homo sapiens, HEK-293 cell): Here we show that protein casein kinase 2 (CK2)-dependent phosphorylation controls the nuclear localization, aggregation and stability of ataxin-3 (ATXN3), the disease protein in spinocerebellar ataxia type 3 (SCA3). The main phosphorylation of ATXN3 in vivo thus occurred at serine residues within the three conserved UIMs.
- GSK3B (Glycogen synthase kinase-3 beta) stabilizes ATXN3 by phosphorylation at Ser256 (LRRAIQLsMQGSSRN).
  Evidence (PMID 17434145; Homo sapiens, HEK-293 cell): Phosphorylation of ataxin-3 by glycogen synthase kinase 3beta at serine 256 regulates the aggregation of ataxin-3 
- UBE4B (Ubiquitin conjugation factor E4 B) destabilizes ATXN3 by polyubiquitination.
  Evidence (PMID 14749733; Homo sapiens, HEK-293 cell): Mammalian E4B (UFD2a), a ubiquitin chain assembly factor (E4), copurified with the polyubiquitylation activity for ataxin-3. E4B interacted with, and thereby mediated polyubiquitylation of, ataxin-3. Collectively, these data suggest that E4B promotes the degradation of ataxin-3, and that this effect surmounts the stabilization of ataxin-3 conferred by expansion of the polyglutamine tract.
- STUB1 (E3 ubiquitin-protein ligase CHIP) destabilizes ATXN3 by ubiquitination.
  Evidence (PMID 21625540; Homo sapiens): Although our data show that CHIP may associate with Atx3 to ubiquitinate Atx3 in vitro, we still wonder whether CHIP is directly involved in the degradation of Atx3. As a result, silencing of CHIP significantly increases the amount of Atx3 (XREF_FIG), suggesting that CHIP may down-regulate the Atx3 level.